Organism: Mus musculus

Receptors in cell-cell communication lists:
1. Igsf11 (Immunoglobulin superfamily member 11): listed by OmniPath ligrecextra; PMID 32589946

Ligand: A0A171EBK7